Complex: Fucose-binding lectin II complex
Organism: Pseudomonas aeruginosa PAO1
Complex Portal accession: CPX-3296
Also called: Fucose-binding lectin PA-IIL complex
Assembly: Homotetramer

Fucose-binding lectin responsible for adhesion of Pseudomonas aeruginosa to the lung mucins. P. aeruginosa infection is a major cause of morbidity and mortality in cystic fibrosis patients. It colonises patients with chronic lung diseases, particularly those on assisted ventilation, and especially cystic fibrosis patients. Adheres to surfaces, forms biofilms and secretes hydrolytic enzymes and toxic compounds.

Properties: PA-IIL is a tetramer and each monomer displays a nine-stranded, antiparallel b-sandwich arrangement and contains two close calcium cations that mediate the binding of fucose in a recognition mode unique among carbohydrate-protein interactions.

Gene Ontology: calcium ion binding (GO:0005509); fucose binding (GO:0042806); single-species biofilm formation (GO:0044010)

Components:
1. lecB (UniProt Q9HYN5), 4 copies

Ligands: alpha-L-fucose (CHEBI:42548); O1-methyl-mannose (CHEBI:37652)
Disease: Cystic fibrosis [MONDO:0009061]: a genetic disorder characterized by the production of sweat with a high salt content and mucus secretions with an abnormal viscosity. Pseudomonas aeruginosa is a major cause of morbidity and mortality in cystic fibrosis patients.
PDB structures: 1gzt, 2JDN, 2JDU, 2JDY, 2JDM, 2boj, 2jdh, 2jdp, 1ovs, 1oxc, 2vud, 1w8h, 3dcq, 4ce8, 5a3o, 2bp6, 2jdk, 1oux, 1ous, 1our, 1ovp, 1uzv, 3zdv, 2vuc, 1w8f
Evidence: physical interaction evidence used in manual assertion (ECO:0000353)
References: PMID 17540045